A KEGG ortholog group

This ortholog is fatty acid transporter 3.
KEGG ortholog K28943
Symbol: FAT3
